Organism: Homo sapiens
Source: DisGeNet, disease

Members (3):
1. ALOX5, ILK, TRPM7

Category: Colonic Polyps